tert-butoxymethanol (cpd35258) in ModelSEED biochemistry

formula C5H12O2, charge 0, mass 104.149; SMILES CC(C)(C)OCO; InChIKey NHNNIMVRQJIZFW-UHFFFAOYSA-N

MetaCyc CPD-19043

Formed in:
- NADH + O2 + H+ + tert-Butyl methyl ether => H2O + NAD + tert-butoxymethanol (rxn45468, EC 1.14.13.M36)
Consumed in:
- tert-butoxymethanol => Formaldehyde + 2-methyl-2-propanol (rxn42074)
- NAD + tert-butoxymethanol <=> NADH + H+ + tert-butyl formate (rxn46809, EC 1.1.1.M26)